MNXR177175: RXN-8313.c

Reaction: 1-18:2-2-18:2-digalactosyldiacylglycerol = 1-18:2-2-18:3-digalactosyldiacylglycerol
Not balanced or not checked.
Compounds:
- 1-18:2-2-18:2-digalactosyldiacylglycerol (MNXM9563; metacycM:CPD-8082), C51H88O15, charge 0, SMILES CCCCC/C=C\C/C=C\CCCCCCCC(=O)OC[C@H](CO[C@@H]1O[C@H](CO[C@@H]2O[C@H](CO)[C@H](O)[C@H](O)[C@H]2O)[C@H](O)[C@H](O)[C@H]1O)OC(=O)CCCCCCC/C=C\C/C=C\CCCCC
- 1-18:2-2-18:3-digalactosyldiacylglycerol (MNXM9565; metacycM:CPD-8083), C51H86O15, charge 0, SMILES CC/C=C\C/C=C\C/C=C\CCCCCCCC(=O)O[C@H](COC(=O)CCCCCCC/C=C\C/C=C\CCCCC)CO[C@@H]1O[C@H](CO[C@@H]2O[C@H](CO)[C@H](O)[C@H](O)[C@H]2O)[C@H](O)[C@H](O)[C@H]1O
EC numbers: 1.14.99.-

The same reaction in each source database:
- ModelSEED rxn24797 (RXN-8313.c): 1,2-(9Z,12Z-octadecadienoyl)-3-O-[alpha-D-galactosyl-(1->6)-O-beta-D-galactosyl]-sn-glycerol = 2 H+ + 1-(9Z,12Z-octadecenoyl)-2-(9Z,12Z,15Z-octadecatrienoyl)-3-O-[alpha-D-galactosyl-(1->6)-O-beta-D-galactosyl]-sn-glycerol
- ModelSEED rxn24798 (RXN-8313.d): 1,2-(9Z,12Z-octadecadienoyl)-3-O-[alpha-D-galactosyl-(1->6)-O-beta-D-galactosyl]-sn-glycerol = 2 H+ + 1-(9Z,12Z-octadecenoyl)-2-(9Z,12Z,15Z-octadecatrienoyl)-3-O-[alpha-D-galactosyl-(1->6)-O-beta-D-galactosyl]-sn-glycerol
